HSD17B1
Organism: Homo sapiens
Identifier: P14061
Protein name: 17-beta-hydroxysteroid dehydrogenase type 1

Regulation collected from pathway and interaction resources:
- TFAP2A (Transcription factor AP-2-alpha) represses transcription of HSD17B1 [ExTRI, RegNetwork, TRED, TRRUST, DoRothEA confidence A; PMID 10419022, 9231796]
- GATA3 (Trans-acting T-cell-specific transcription factor GATA-3) represses transcription of HSD17B1 [TFactS, TRRUST, DoRothEA confidence D; PMID 9231796]
- NFKB1 complex represses transcription of HSD17B1 [ExTRI, NTNU.Curated; PMID 15072545]
- NFKB1+NFKB2 complex represses transcription of HSD17B1 [ExTRI, NTNU.Curated; PMID 15072545]
- NFKB1+REL complex represses transcription of HSD17B1 [ExTRI, NTNU.Curated; PMID 15072545]
- NFKB1+RELA complex represses transcription of HSD17B1 [ExTRI, NTNU.Curated; PMID 15072545]
- NFKB1+RELB complex represses transcription of HSD17B1 [ExTRI, NTNU.Curated; PMID 15072545]
- NFKB2 complex represses transcription of HSD17B1 [ExTRI, NTNU.Curated; PMID 15072545]
- NFKB2+REL complex represses transcription of HSD17B1 [ExTRI, NTNU.Curated; PMID 15072545]
- NFKB2+RELA complex represses transcription of HSD17B1 [ExTRI, NTNU.Curated; PMID 15072545]
- NFKB2+RELB complex represses transcription of HSD17B1 [ExTRI, NTNU.Curated; PMID 15072545]
- REL complex represses transcription of HSD17B1 [ExTRI, NTNU.Curated; PMID 15072545]
- RELA complex represses transcription of HSD17B1 [ExTRI, NTNU.Curated; PMID 15072545]
- RELA (Transcription factor p65) represses transcription of HSD17B1 [ExTRI, NTNU.Curated; PMID 15072545]
- RELA+RELB complex represses transcription of HSD17B1 [ExTRI, NTNU.Curated; PMID 15072545]
- RELB complex represses transcription of HSD17B1 [ExTRI, NTNU.Curated; PMID 15072545]
- REL+RELA complex represses transcription of HSD17B1 [ExTRI, NTNU.Curated; PMID 15072545]
- REL+RELB complex represses transcription of HSD17B1 [ExTRI, NTNU.Curated; PMID 15072545]
- SP1 (Transcription factor Sp1) induces transcription of HSD17B1 [RegNetwork, TFactS, TRED, TRRUST, DoRothEA confidence A; PMID 9231796]
- Transcription factors without a cited paper, each represses transcription of HSD17B1: GATA2 [TFactS]
- Transcription factors without a cited paper, each induces transcription of HSD17B1: SP3 [RegNetwork, TFactS, TRED, TRRD, DoRothEA confidence A]
- hsa-miR-210-3p targets the mRNA of HSD17B1 [miRTarBase; PMID 22203747]
- hsa-miR-518c-3p targets the mRNA of HSD17B1 [miRTarBase; PMID 22203747]
- Binding partners, no direction known: HSD17B1 [HINT, HPRD; PMID 30148957, 30768851, 36634828, 7663947, 8805577, 9525918, 9927655]

Intercellular roles and location: intracellular